Organism: Escherichia coli K-12 MG1655
Location: Periplasm
General function: Involved in transporter activity
Specific function: Involved in a glutamine-transport system glnHPQ

Reactions:
L-Glutamine + Adenosine triphosphate + Water => Adenosine diphosphate + Phosphate + Hydrogen ion + L-Glutamine + ADP

Metabolites:
Adenosine triphosphate; ADP; Hydrogen ion; L-Glutamine; Phosphate; Water

Gene Ontology:
Component: cell part; outer membrane-bounded periplasmic space; periplasmic space
Function: transporter activity
Process: establishment of localization; transport

References:
PMID 9278503, PMID 16738553, PMID 8831790, PMID 9298646, PMID 3027504, PMID 8905232, PMID 9571045

Protein: Glutamine-binding periplasmic protein (glnH, b0811, UniProt P0AEQ3); also called GlnBP